Reaction: UDP-N-acetyl-alpha-D-galactosamine + Chondroitin sulfate/heparan sulfate linkage region (GlcA-(Gal)2-Xyl-L-Ser (protein)) = UDP + Chondroitin sulfate precursor (GalNAc-GlcA-(Gal)2-Xyl-L-Ser (protein))
Not balanced or not checked.

The same reaction in each source database:
- BiGG: H+ + Chondroitin sulfate precursor (GalNAc-GlcA-(Gal)2-Xyl-L-Ser (protein)) + UDP C9H11N2O12P2 = UDP-N-acetyl-D-galactosamine + Chondroitin sulfate/heparan sulfate linkage region (GlcA-(Gal)2-Xyl-L-Ser (protein))

Names: UDPGal-chondroitin acetylgalactosaminyltransferase I, Golgi

Source identifiers: BiGG GALNACT1g_cho
MetaNetX MNXR99996
